SO3277 regulon
Shewanella baltica OS155, RegPrecise 3

Biological process: Multidrug resistance
Regulator family: TetR
Regulator locus tag: Sbal_2972
Regulog: SO3277 - Shewanellaceae
Regulator type: Transcription factor
Regulation mode: repressor
Size: 3 genes in 2 operons
Method: comparative genomics reconstruction; positions are relative to the first gene's start codon

Regulated operons:
Operon SO3277
  Sites: ACTAGACTTGCTAGTCTAGT at -74 (score 6.5); ACTAGACTGTCTAGTCTATT at -46 (score 6.7)
  SO3277 (Sbal_2972): Transcriptional regulator, TetR family
Operon SO3278-SO3279
  Sites: AATAGACTAGACAGTCTAGT at -89 (score 6.7); ACTAGACTAGCAAGTCTAGT at -61 (score 6.5)
  SO3278 (Sbal_2973): RND family efflux transporter MFP subunit
  SO3279 (Sbal_2974): acriflavine/multidrug efflux protein, AcrB/AcrD/AcrF family
